CTBP2: innate immunity interactions
Curated in InnateDB. Organism: Homo sapiens.

BCL3 interacts with CTBP2 (physical association). affinity chromatography technology, PMID 20547759; coimmunoprecipitation, epithelial cell, embryonic kidney cell line, PMID 21988832; affinity chromatography technology, PMID 21988832
CCNH interacts with CTBP2 (physical association). pull down, epithelial cell, embryonic kidney cell line, PMID 21988832; coimmunoprecipitation, epithelial cell, embryonic kidney cell line, PMID 21988832; affinity chromatography technology, PMID 21988832
CTBP2 interacts with PPP1R15A (physical association). coimmunoprecipitation, epithelial cell, embryonic kidney cell line, PMID 21988832; affinity chromatography technology, PMID 21988832
CTBP2 interacts with PROX1 (physical association). coimmunoprecipitation, epithelial cell, embryonic kidney cell line, PMID 21988832; affinity chromatography technology, PMID 21988832
CTBP2 interacts with SOX13 (physical association). coimmunoprecipitation, epithelial cell, embryonic kidney cell line, PMID 21988832; affinity chromatography technology, PMID 21988832
Complex of 10 interactors (physical association). anti tag coimmunoprecipitation, epithelial cell, embryonic kidney cell line, PMID 21903422